Pathway figure: FoxO signaling pathway and Glycolysis/Gluconeogenesis pathway
Paper: Transcriptome analysis of the liver of Eospalax fontanierii under hypoxia. Zhiqiang Hao, et al. PeerJ. 2021;9:e11166. PMC8071069, F5
Possible Homo sapiens genes, matched automatically to the figure's text: IGF1, PTEN, RBL2, GADD45B, PCK1, GCK

Caption: (A) FoxO signaling pathway; (B) Glycolysis/Gluconeogenesis pathway. Bluish green color means the downregulated DEGs and vermilion color means the upregulated DEGs in hypoxia stress, respectively.
